Curated chemical-gene interactions, Comparative Toxicogenomics Database (part 16 of 20)
Organism: Mus musculus

- [Air Pollutants results in increased abundance of the compound] which results in increased expression of RNASEL mRNA (PMID 34911549)
- [Air Pollutants results in increased abundance of [Ozone co-treated with the compound]] which results in decreased expression of RND2 mRNA (PMID 34911549)
- [Air Pollutants results in increased abundance of [Ozone co-treated with the compound]] which results in decreased expression of RNF125 mRNA (PMID 34911549)
- [Air Pollutants results in increased abundance of [Ozone co-treated with the compound]] which results in increased expression of RNF128 mRNA (PMID 34911549)
- [Air Pollutants results in increased abundance of [Ozone co-treated with the compound]] which results in decreased expression of RNF144A mRNA (PMID 34911549)
- [Air Pollutants results in increased abundance of [Ozone co-treated with the compound]] which results in increased expression of RNF149 mRNA (PMID 34911549)
- [Air Pollutants results in increased abundance of [Ozone co-treated with the compound]] which results in decreased expression of RNF167 mRNA (PMID 34911549)
- [Air Pollutants results in increased abundance of [Ozone co-treated with the compound]] which results in decreased expression of RNF213 mRNA (PMID 34911549)
- [Air Pollutants results in increased abundance of [Ozone co-treated with the compound]] which results in increased expression of RNF227 mRNA (PMID 34911549)
- [Air Pollutants results in increased abundance of [Ozone co-treated with the compound]] which results in increased expression of RNF26 mRNA (PMID 34911549)
- [Air Pollutants results in increased abundance of [Ozone co-treated with the compound]] which results in increased expression of RNF32 mRNA (PMID 34911549)
- [Air Pollutants results in increased abundance of [Ozone co-treated with the compound]] which results in increased expression of RNF39 mRNA (PMID 34911549)
- [Air Pollutants results in increased abundance of [Ozone co-treated with the compound]] which results in increased expression of RNLS mRNA (PMID 34911549)
- [Air Pollutants results in increased abundance of [Ozone co-treated with the compound]] which results in decreased expression of ROBO2 mRNA (PMID 34911549)
- [Air Pollutants results in increased abundance of [Ozone co-treated with the compound]] which results in decreased expression of ROBO4 mRNA (PMID 34911549)
- [Air Pollutants results in increased abundance of [Ozone co-treated with the compound]] which results in increased expression of ROPN1L mRNA (PMID 34911549)
- [Air Pollutants results in increased abundance of [Ozone co-treated with the compound]] which results in decreased expression of ROR2 mRNA (PMID 34911549)
- [Air Pollutants results in increased abundance of [Ozone co-treated with the compound]] which results in decreased expression of RORA mRNA (PMID 34911549)
- [Air Pollutants results in increased abundance of [Ozone co-treated with the compound]] which results in increased expression of RORC mRNA (PMID 34911549)
- [Air Pollutants results in increased abundance of [Ozone co-treated with the compound]] which results in increased expression of RPA2 mRNA (PMID 34911549)
- [Air Pollutants results in increased abundance of [Ozone co-treated with the compound]] which results in increased expression of RPA3 mRNA (PMID 34911549)
- [Air Pollutants results in increased abundance of [Ozone co-treated with the compound]] which results in increased expression of RPF2 mRNA (PMID 34911549)
- [Air Pollutants results in increased abundance of [Ozone co-treated with the compound]] which results in increased expression of RPGR mRNA (PMID 34911549)
- [Air Pollutants results in increased abundance of [Ozone co-treated with the compound]] which results in increased expression of RPL13A mRNA (PMID 34911549)
- [Air Pollutants results in increased abundance of [Ozone co-treated with the compound]] which results in increased expression of RPL14-PS1 mRNA (PMID 34911549)
- [Air Pollutants results in increased abundance of [Ozone co-treated with the compound]] which results in decreased expression of RPL15-PS3 mRNA (PMID 34911549)
- [Air Pollutants results in increased abundance of [Ozone co-treated with the compound]] which results in increased expression of RPL22L1 mRNA (PMID 34911549)
- [Air Pollutants results in increased abundance of [Ozone co-treated with the compound]] which results in increased expression of RPL41 mRNA (PMID 34911549)
- [Air Pollutants results in increased abundance of the compound] which results in increased expression of RPS13-PS1 mRNA (PMID 34911549)
- [Air Pollutants results in increased abundance of [Ozone co-treated with the compound]] which results in increased expression of RPS2 mRNA (PMID 34911549)
- [Air Pollutants results in increased abundance of [Ozone co-treated with the compound]] which results in increased expression of RPS27L mRNA (PMID 34911549)
- [Air Pollutants results in increased abundance of [Ozone co-treated with the compound]] which results in decreased expression of RPS6KA2 mRNA (PMID 34911549)
- [Air Pollutants results in increased abundance of [Ozone co-treated with the compound]] which results in increased expression of RRM1 mRNA (PMID 34911549)
- [Air Pollutants results in increased abundance of [Ozone co-treated with the compound]] which results in increased expression of RRM2 mRNA (PMID 34911549)
- [Air Pollutants results in increased abundance of [Ozone co-treated with the compound]] which results in increased expression of RRP12 mRNA (PMID 34911549)
- [Air Pollutants results in increased abundance of [Ozone co-treated with the compound]] which results in increased expression of RRP8 mRNA (PMID 34911549)
- [Air Pollutants results in increased abundance of [Ozone co-treated with the compound]] which results in decreased expression of RSAD2 mRNA (PMID 34911549)
- [Air Pollutants results in increased abundance of the compound] which results in increased expression of RSAD2 mRNA (PMID 34911549)
- [Air Pollutants results in increased abundance of [Ozone co-treated with the compound]] which results in increased expression of RSPH1 mRNA (PMID 34911549)
- [Air Pollutants results in increased abundance of [Ozone co-treated with the compound]] which results in increased expression of RSPH3B mRNA (PMID 34911549)
- [Air Pollutants results in increased abundance of [Ozone co-treated with the compound]] which results in increased expression of RSPH9 mRNA (PMID 34911549)
- [Air Pollutants results in increased abundance of [Ozone co-treated with the compound]] which results in decreased expression of RTL8A mRNA (PMID 34911549)
- [Air Pollutants results in increased abundance of [Ozone co-treated with the compound]] which results in decreased expression of RTL8B mRNA (PMID 34911549)
- [Air Pollutants results in increased abundance of [Ozone co-treated with the compound]] which results in decreased expression of RTL8C mRNA (PMID 34911549)
- [Air Pollutants results in increased abundance of [Ozone co-treated with the compound]] which results in decreased expression of RTN1 mRNA (PMID 34911549)
- [Air Pollutants results in increased abundance of [Ozone co-treated with the compound]] which results in decreased expression of RTN2 mRNA (PMID 34911549)
- [Air Pollutants results in increased abundance of [Ozone co-treated with the compound]] which results in increased expression of RTN4R mRNA (PMID 34911549)
- [Air Pollutants results in increased abundance of [Ozone co-treated with the compound]] which results in decreased expression of RUBCNL mRNA (PMID 34911549)
- [Air Pollutants results in increased abundance of the compound] which results in increased expression of RUFY4 mRNA (PMID 34911549)
- [Air Pollutants results in increased abundance of [Ozone co-treated with the compound]] which results in increased expression of RUNDC3A mRNA (PMID 34911549)
- [Air Pollutants results in increased abundance of [Ozone co-treated with the compound]] which results in decreased expression of RUNX3 mRNA (PMID 34911549)
- [Air Pollutants results in increased abundance of [Ozone co-treated with the compound]] which results in decreased expression of RUSC2 mRNA (PMID 34911549)
- [Air Pollutants results in increased abundance of [Ozone co-treated with the compound]] which results in increased expression of RUVBL1 mRNA (PMID 34911549)
- [Air Pollutants results in increased abundance of [Ozone co-treated with the compound]] which results in increased expression of RUVBL2 mRNA (PMID 34911549)
- [the compound results in increased abundance of Particulate Matter] which results in increased expression of RYR3 mRNA (PMID 37981204)
- [Air Pollutants results in increased abundance of [Ozone co-treated with the compound]] which results in increased expression of S100A11 mRNA (PMID 34911549)
- [Air Pollutants results in increased abundance of [Ozone co-treated with the compound]] which results in increased expression of S100A14 mRNA (PMID 34911549)
- [Air Pollutants results in increased abundance of [Ozone co-treated with the compound]] which results in increased expression of S100A4 mRNA (PMID 34911549)
- [Air Pollutants results in increased abundance of [Ozone co-treated with the compound]] which results in increased expression of S100A6 mRNA (PMID 34911549)
- [Air Pollutants results in increased abundance of [Ozone co-treated with the compound]] which results in decreased expression of S100A8 mRNA (PMID 34911549)
- [Air Pollutants results in increased abundance of the compound] which results in increased expression of S100A8 mRNA (PMID 34911549)
- [Air Pollutants results in increased abundance of [Ozone co-treated with the compound]] which results in decreased expression of S100A9 mRNA (PMID 34911549)
- [Air Pollutants results in increased abundance of the compound] which results in increased expression of S100A9 mRNA (PMID 34911549)
- [Air Pollutants results in increased abundance of [Ozone co-treated with the compound]] which results in decreased expression of S1PR1 mRNA (PMID 34911549)
- [Air Pollutants results in increased abundance of [Ozone co-treated with the compound]] which results in decreased expression of S1PR3 mRNA (PMID 34911549)
- [Air Pollutants results in increased abundance of [Ozone co-treated with the compound]] which results in decreased expression of S1PR4 mRNA (PMID 34911549)
- [Air Pollutants results in increased abundance of [Ozone co-treated with the compound]] which results in increased expression of SAA3 mRNA (PMID 34911549)
- [Air Pollutants results in increased abundance of the compound] which results in increased expression of SAA3 mRNA (PMID 34911549)
- [Air Pollutants results in increased abundance of [Ozone co-treated with the compound]] which results in increased expression of SAE1 mRNA (PMID 34911549)
- [Air Pollutants results in increased abundance of [Ozone co-treated with the compound]] which results in decreased expression of SAMD12 mRNA (PMID 34911549)
- [Air Pollutants results in increased abundance of the compound] which results in increased expression of SAMD3 mRNA (PMID 34911549)
- [Air Pollutants results in increased abundance of the compound] which results in increased expression of SAMSN1 mRNA (PMID 34911549)
- [Air Pollutants results in increased abundance of [Ozone co-treated with the compound]] which results in increased expression of SAPCD2 mRNA (PMID 34911549)
- [Air Pollutants results in increased abundance of [Ozone co-treated with the compound]] which results in decreased expression of SASH1 mRNA (PMID 34911549)
- [Air Pollutants results in increased abundance of [Ozone co-treated with the compound]] which results in decreased expression of SASH3 mRNA (PMID 34911549)
- [Air Pollutants results in increased abundance of [Ozone co-treated with the compound]] which results in increased expression of SASS6 mRNA (PMID 34911549)
- [Air Pollutants results in increased abundance of [Ozone co-treated with the compound]] which results in decreased expression of SATB1 mRNA (PMID 34911549)
- [Air Pollutants results in increased abundance of [Ozone co-treated with the compound]] which results in increased expression of SAXO2 mRNA (PMID 34911549)
- [Air Pollutants results in increased abundance of [Ozone co-treated with the compound]] which results in decreased expression of SBF1 mRNA (PMID 34911549)
- [Air Pollutants results in increased abundance of the compound] which results in decreased expression of SBF1 mRNA (PMID 34911549)
- [Air Pollutants results in increased abundance of [Ozone co-treated with the compound]] which results in decreased expression of SBF2 mRNA (PMID 34911549)
- [Air Pollutants results in increased abundance of [Ozone co-treated with the compound]] which results in decreased expression of SBK1 mRNA (PMID 34911549)
- [Air Pollutants results in increased abundance of [Ozone co-treated with the compound]] which results in increased expression of SCAPER mRNA (PMID 34911549)
- [Air Pollutants results in increased abundance of the compound] which results in increased expression of SCAPER mRNA (PMID 34911549)
- [Air Pollutants results in increased abundance of [Ozone co-treated with the compound]] which results in increased expression of SCD1 mRNA (PMID 34911549)
- [Air Pollutants results in increased abundance of [Ozone co-treated with the compound]] which results in decreased expression of SCEL mRNA (PMID 34911549)
- [Air Pollutants results in increased abundance of [Ozone co-treated with the compound]] which results in increased expression of SCG2 mRNA (PMID 34911549)
- [Air Pollutants results in increased abundance of [Ozone co-treated with the compound]] which results in increased expression of SCGB1A1 mRNA (PMID 34911549)
- [Air Pollutants results in increased abundance of [Ozone co-treated with the compound]] which results in decreased expression of SCGB1C1 mRNA (PMID 34911549)
- [Air Pollutants results in increased abundance of [Ozone co-treated with the compound]] which results in decreased expression of SCML4 mRNA (PMID 34911549)
- [Air Pollutants results in increased abundance of [Ozone co-treated with the compound]] which results in decreased expression of SCN3A mRNA (PMID 34911549)
- [Air Pollutants results in increased abundance of [Ozone co-treated with the compound]] which results in decreased expression of SCN3B mRNA (PMID 34911549)
- [Air Pollutants results in increased abundance of [Ozone co-treated with the compound]] which results in decreased expression of SCN7A mRNA (PMID 34911549)
- [Air Pollutants results in increased abundance of [Ozone co-treated with the compound]] which results in increased expression of SCRN2 mRNA (PMID 34911549)
- [Air Pollutants results in increased abundance of [Ozone co-treated with the compound]] which results in decreased expression of SCUBE2 mRNA (PMID 34911549)
- [Air Pollutants results in increased abundance of [Ozone co-treated with the compound]] which results in increased expression of SDC1 mRNA (PMID 34911549)
- [Air Pollutants results in increased abundance of [Ozone co-treated with the compound]] which results in decreased expression of SDC2 mRNA (PMID 34911549)
- [Air Pollutants results in increased abundance of the compound] inhibits the reaction [[Air Pollutants results in increased abundance of Ozone] which results in increased expression of SDHA protein] (PMID 34911549)
- [Air Pollutants results in increased abundance of [Ozone co-treated with the compound]] which results in increased expression of SDHAF4 mRNA (PMID 34911549)
- [Air Pollutants results in increased abundance of [Ozone co-treated with the compound]] which results in increased expression of SDHD mRNA (PMID 34911549)
- [Air Pollutants results in increased abundance of [Ozone co-treated with the compound]] which results in increased expression of SDR39U1 mRNA (PMID 34911549)
- [Air Pollutants results in increased abundance of [Ozone co-treated with the compound]] which results in increased expression of SDSL mRNA (PMID 34911549)
- [Air Pollutants results in increased abundance of the compound] which results in increased expression of SEC14L2 mRNA (PMID 34911549)
- [Air Pollutants results in increased abundance of [Ozone co-treated with the compound]] which results in increased expression of SECTM1B mRNA (PMID 34911549)
- [Air Pollutants results in increased abundance of [Ozone co-treated with the compound]] which results in increased expression of SEL1L3 mRNA (PMID 34911549)
- [Air Pollutants results in increased abundance of [Ozone co-treated with the compound]] which results in increased expression of SELENBP1 mRNA (PMID 34911549)
- [Air Pollutants results in increased abundance of [Ozone co-treated with the compound]] which results in increased expression of SELENOH mRNA (PMID 34911549)
- [the compound results in increased abundance of Particulate Matter] which results in increased expression of SELENOI mRNA (PMID 37981204)
- [Air Pollutants results in increased abundance of [Ozone co-treated with the compound]] which results in decreased expression of SELENOP mRNA (PMID 34911549)
- [Air Pollutants results in increased abundance of [Ozone co-treated with the compound]] which results in decreased expression of SELL mRNA (PMID 34911549)
- [Air Pollutants results in increased abundance of the compound] which results in increased expression of SELL mRNA (PMID 34911549)
- [Air Pollutants results in increased abundance of [Ozone co-treated with the compound]] which results in increased expression of SELP mRNA (PMID 34911549)
- [Air Pollutants results in increased abundance of [Ozone co-treated with the compound]] which results in decreased expression of SELPLG mRNA (PMID 34911549)
- [Air Pollutants results in increased abundance of the compound] which results in increased expression of SELPLG mRNA (PMID 34911549)
- [Air Pollutants results in increased abundance of [Ozone co-treated with the compound]] which results in increased expression of SEMA3A mRNA (PMID 34911549)
- [Air Pollutants results in increased abundance of [Ozone co-treated with the compound]] which results in decreased expression of SEMA3C mRNA (PMID 34911549)
- [Air Pollutants results in increased abundance of [Ozone co-treated with the compound]] which results in decreased expression of SEMA3F mRNA (PMID 34911549)
- [Air Pollutants results in increased abundance of [Ozone co-treated with the compound]] which results in decreased expression of SEMA3G mRNA (PMID 34911549)
- [Air Pollutants results in increased abundance of [Ozone co-treated with the compound]] which results in decreased expression of SEMA4C mRNA (PMID 34911549)
- [Air Pollutants results in increased abundance of [Ozone co-treated with the compound]] which results in decreased expression of SEMA4D mRNA (PMID 34911549)
- [Air Pollutants results in increased abundance of [Ozone co-treated with the compound]] which results in increased expression of SEMA4F mRNA (PMID 34911549)
- [Air Pollutants results in increased abundance of [Ozone co-treated with the compound]] which results in decreased expression of SEMA4G mRNA (PMID 34911549)
- [Air Pollutants results in increased abundance of [Ozone co-treated with the compound]] which results in decreased expression of SEMA6A mRNA (PMID 34911549)
- [the compound results in increased abundance of Particulate Matter] which results in increased expression of SEMA6A mRNA (PMID 37981204)
- [Air Pollutants results in increased abundance of [Ozone co-treated with the compound]] which results in decreased expression of SEMA6D mRNA (PMID 34911549)
- [Air Pollutants results in increased abundance of [Ozone co-treated with the compound]] which results in increased expression of SEPHS2 mRNA (PMID 34911549)
- [Air Pollutants results in increased abundance of [Ozone co-treated with the compound]] which results in decreased expression of SEPTIN4 mRNA (PMID 34911549)
- [Air Pollutants results in increased abundance of [Ozone co-treated with the compound]] which results in increased expression of SEPTIN5 mRNA (PMID 34911549)
- [Air Pollutants results in increased abundance of [Ozone co-treated with the compound]] which results in decreased expression of SEPTIN6 mRNA (PMID 34911549)
- [Air Pollutants results in increased abundance of [Ozone co-treated with the compound]] which results in increased expression of SERGEF mRNA (PMID 34911549)
- [Air Pollutants results in increased abundance of [Ozone co-treated with the compound]] which results in increased expression of SERHL mRNA (PMID 34911549)
- [Air Pollutants results in increased abundance of [Ozone co-treated with the compound]] which results in increased expression of SERINC2 mRNA (PMID 34911549)
- [Air Pollutants results in increased abundance of [Ozone co-treated with the compound]] which results in decreased expression of SERINC3 mRNA (PMID 34911549)
- [Air Pollutants results in increased abundance of [Ozone co-treated with the compound]] which results in increased expression of SERPINA10 mRNA (PMID 34911549)
- [Air Pollutants results in increased abundance of [Ozone co-treated with the compound]] which results in decreased expression of SERPINA3C mRNA (PMID 34911549)
- [Air Pollutants results in increased abundance of [Ozone co-treated with the compound]] which results in decreased expression of SERPINA3G mRNA (PMID 34911549)
- [Air Pollutants results in increased abundance of [Ozone co-treated with the compound]] which results in increased expression of SERPINA3M mRNA (PMID 34911549)
- [Air Pollutants results in increased abundance of [Ozone co-treated with the compound]] which results in increased expression of SERPINA3N mRNA (PMID 34911549)
- [Air Pollutants results in increased abundance of [Ozone co-treated with the compound]] which results in increased expression of SERPINB6B mRNA (PMID 34911549)
- [Air Pollutants results in increased abundance of [Ozone co-treated with the compound]] which results in increased expression of SERPINB9 mRNA (PMID 34911549)
- [Air Pollutants results in increased abundance of [Ozone co-treated with the compound]] which results in increased expression of SERPINB9B mRNA (PMID 34911549)
- [Air Pollutants results in increased abundance of [Ozone co-treated with the compound]] which results in increased expression of SERPINE1 mRNA (PMID 34911549)
- [Air Pollutants results in increased abundance of [Ozone co-treated with the compound]] which results in decreased expression of SERPING1 mRNA (PMID 34911549)
- [Air Pollutants results in increased abundance of [Ozone co-treated with the compound]] which results in decreased expression of SERTAD2 mRNA (PMID 34911549)
- [Air Pollutants results in increased abundance of [Ozone co-treated with the compound]] which results in increased expression of SERTAD4 mRNA (PMID 34911549)
- [Air Pollutants results in increased abundance of [Ozone co-treated with the compound]] which results in decreased expression of SESN1 mRNA (PMID 34911549)
- [Air Pollutants results in increased abundance of [Ozone co-treated with the compound]] which results in increased expression of SF3B5 mRNA (PMID 34911549)
- [Air Pollutants results in increased abundance of [Ozone co-treated with the compound]] which results in decreased expression of SFMBT2 mRNA (PMID 34911549)
- [Air Pollutants results in increased abundance of [Ozone co-treated with the compound]] which results in increased expression of SFN mRNA (PMID 34911549)
- [Air Pollutants results in increased abundance of [Ozone co-treated with the compound]] which results in increased expression of SFRP1 mRNA (PMID 34911549)
- [Air Pollutants results in increased abundance of the compound] which results in decreased expression of SFT2D1 mRNA (PMID 34911549)
- [Air Pollutants results in increased abundance of [Ozone co-treated with the compound]] which results in increased expression of SFTPC mRNA (PMID 34911549)
- [Air Pollutants results in increased abundance of [Ozone co-treated with the compound]] which results in increased expression of SFTPD mRNA (PMID 34911549)
- [Air Pollutants results in increased abundance of [Ozone co-treated with the compound]] which results in decreased expression of SGIP1 mRNA (PMID 34911549)
- [Air Pollutants results in increased abundance of [Ozone co-treated with the compound]] which results in decreased expression of SGMS1 mRNA (PMID 34911549)
- [Air Pollutants results in increased abundance of the compound] which results in increased expression of SGMS2 mRNA (PMID 34911549)
- [Air Pollutants results in increased abundance of [Ozone co-treated with the compound]] which results in increased expression of SGO1 mRNA (PMID 34911549)
- [Air Pollutants results in increased abundance of [Ozone co-treated with the compound]] which results in increased expression of SGO2A mRNA (PMID 34911549)
- [Air Pollutants results in increased abundance of [Ozone co-treated with the compound]] which results in decreased expression of SGTB mRNA (PMID 34911549)
- [Air Pollutants results in increased abundance of [Ozone co-treated with the compound]] which results in decreased expression of SH2B3 mRNA (PMID 34911549)
- [Air Pollutants results in increased abundance of [Ozone co-treated with the compound]] which results in increased expression of SH2D1B1 mRNA (PMID 34911549)
- [Air Pollutants results in increased abundance of [Ozone co-treated with the compound]] which results in decreased expression of SH2D2A mRNA (PMID 34911549)
- [Air Pollutants results in increased abundance of [Ozone co-treated with the compound]] which results in decreased expression of SH2D3C mRNA (PMID 34911549)
- [Air Pollutants results in increased abundance of [Ozone co-treated with the compound]] which results in increased expression of SH2D4A mRNA (PMID 34911549)
- [Air Pollutants results in increased abundance of [Ozone co-treated with the compound]] which results in decreased expression of SH3BP5 mRNA (PMID 34911549)
- [Air Pollutants results in increased abundance of [Ozone co-treated with the compound]] which results in increased expression of SH3D21 mRNA (PMID 34911549)
- [Air Pollutants results in increased abundance of [Ozone co-treated with the compound]] which results in decreased expression of SH3PXD2A mRNA (PMID 34911549)
- [Air Pollutants results in increased abundance of [Ozone co-treated with the compound]] which results in decreased expression of SH3RF3 mRNA (PMID 34911549)
- [Air Pollutants results in increased abundance of [Ozone co-treated with the compound]] which results in decreased expression of SHANK3 mRNA (PMID 34911549)
- [Air Pollutants results in increased abundance of [Ozone co-treated with the compound]] which results in increased expression of SHC4 mRNA (PMID 34911549)
- [Air Pollutants results in increased abundance of [Ozone co-treated with the compound]] which results in increased expression of SHCBP1 mRNA (PMID 34911549)
- [Air Pollutants results in increased abundance of [Ozone co-treated with the compound]] which results in decreased expression of SHE mRNA (PMID 34911549)
- [Air Pollutants results in increased abundance of [Ozone co-treated with the compound]] which results in decreased expression of SHFL mRNA (PMID 34911549)
- [Air Pollutants results in increased abundance of [Ozone co-treated with the compound]] which results in increased expression of SHH mRNA (PMID 34911549)
- [Air Pollutants results in increased abundance of [Ozone co-treated with the compound]] which results in decreased expression of SHISA2 mRNA (PMID 34911549)
- [Air Pollutants results in increased abundance of [Ozone co-treated with the compound]] which results in increased expression of SHISA4 mRNA (PMID 34911549)
- [Air Pollutants results in increased abundance of the compound] which results in increased expression of SHISA6 mRNA (PMID 34911549)
- [Air Pollutants results in increased abundance of [Ozone co-treated with the compound]] which results in increased expression of SHISA8 mRNA (PMID 34911549)
- [Air Pollutants results in increased abundance of [Ozone co-treated with the compound]] which results in increased expression of SHMT1 mRNA (PMID 34911549)
- [Air Pollutants results in increased abundance of [Ozone co-treated with the compound]] which results in increased expression of SHQ1 mRNA (PMID 34911549)
- [Air Pollutants results in increased abundance of [Ozone co-treated with the compound]] which results in increased expression of SIGLEC1 mRNA (PMID 34911549)
- [Air Pollutants results in increased abundance of the compound] which results in increased expression of SIGLECE mRNA (PMID 34911549)
- [Air Pollutants results in increased abundance of [Ozone co-treated with the compound]] which results in decreased expression of SIGLECF mRNA (PMID 34911549)
- [Air Pollutants results in increased abundance of [Ozone co-treated with the compound]] which results in decreased expression of SIGLECG mRNA (PMID 34911549)
- [Air Pollutants results in increased abundance of [Ozone co-treated with the compound]] which results in decreased expression of SIGLECH mRNA (PMID 34911549)
- [Air Pollutants results in increased abundance of [Ozone co-treated with the compound]] which results in decreased expression of SIPA1 mRNA (PMID 34911549)
- [Air Pollutants results in increased abundance of [Ozone co-treated with the compound]] which results in decreased expression of SIPA1L1 mRNA (PMID 34911549)
- [Air Pollutants results in increased abundance of [Ozone co-treated with the compound]] which results in increased expression of SIPA1L2 mRNA (PMID 34911549)
- [Air Pollutants results in increased abundance of the compound] which results in increased expression of SIPA1L2 mRNA (PMID 34911549)

Compound: Soot (MeSH D053260)
